Pathway: tricarboxylic acid cycle
Organism: Campylobacter curvus (strain 525.92)

Class: Carbohydrate metabolism

Sub-pathway: succinate from succinyl-CoA (ligase route)
Step 1 of 1: Succinate--CoA ligase [ADP-forming] subunit beta, gene sucC (Ccur92_09730), UniProt A7GYI5, EC 6.2.1.5
  succinyl-CoA + ADP + phosphate => succinate + ATP + CoA [RHEA:17661]
  succinyl-CoA + GDP + phosphate => GTP + succinate + CoA [RHEA:22120]
  Cofactors: Mg(2+)
  Evidence for the pathway: by sequence model
